Possible Homo sapiens genes, matched automatically to the figure's text: HMGB1, AANAT, ASMT, PDC, SOD2, AHR

Caption: Gut dysbiosis/permeability increase circulating LPS and exosomal HMGB1, leading to TLR activation in microglia and the induction of iNOS and superoxide. This leads to the formation of ONOO-, which is a major inducer of aSMase and ceramide. Ceramide has negative impacts on mitochondria functioning, both directly and via the inhibition of orexin and melatonin. Orexin, melatonin, and butyrate disinhibit PDC, leading to an increased conversion of pyruvate to acetyl-CoA, which is the necessary co-substrate for AANAT and the initiation of the mitochondria melatonergic pathway. Increased mitochondria melatonin promotes SOD2, sirtuin-3, and oxidative phosphorylation. By decreasing cellular 14–3-3, ceramide may also inhibit the stabilization of AANAT, thereby preventing the initiation of the melatonergic pathway. Ceramide also increases metabolic syndrome, lipid dysregulation, and gluconeogenesis, all of which are more evident in MS. Gut dysbiosis/permeability have reciprocal interactions with stress, cytokines, and oxidative stress, which can all increase IDO and TDO, leading to kynurenine, which activates the AhR and increases CYP1b1, leading to the backward conversion of melatonin to NAS. Gut dysbiosis/permeability lowers butyrate levels, thereby decreasing butyrate’s suppression of ceramide. Butyrate drives the conversion of ceramide to glucosylceramide and the MS-protective gangliosides. The decrease in butyrate attenuates its inhibition of glia and immune cell reactivity, likely mediated via butyrate regulation of the mitochondrial melatonergic pathway. Abbreviations: AANAT: aralkylamine N-acetyltransferase; AhR: aryl hydrocarbon receptor; aSMase: acid sphingomyelinase; ASMT: N-acetylserotonin O-methyltransferase; CYP: cytochrome P450; HMGB: high-mobility group box; IDO: indoleamine 2,3-dioxygenase; iNOS: inducible nitric oxide; synthase; LPS: lipopolysaccharide; NAS: N-acetylserotonin; NOX/NADPH oxidase: nicotinamide adenine dinucleotide phosphate oxidase; ONOO-: peroxynitrite; PDC: pyruvate dehydrogenase complex; PDK: pyruvate dehydrogenase kinase; PEPT: peptide transporter; SOD2: manganese superoxide dismutase; TDO: tryptophan 2,3-dioxygenase; TLR: toll-like receptor.
Paper: Multiple Sclerosis: Melatonin, Orexin, and Ceramide Interact with Platelet Activation Coagulation Factors and Gut-Microbiome-Derived Butyrate in the Circadian Dysregulation of Mitochondria in Glia and Immune Cells. George Anderson, et al. Int J Mol Sci. 2019 Nov;20(21):5500. PMC6862663, F1
Pathway figure: Gut dysbiosis/permeability increase circulating LPS and exosomal HMGB1, leading to TLR activation in microglia and the induction of iNOS and superoxide
